Complex: CCNT1-GRN complex
Species: Homo sapiens
Database: CORUM
Description: Granulin was identified as a cyclin T1-interacting protein that represses expression from the HIV-1 promoter in transfected cells. It is shown that granulin formed stable complexes in vivo and in vitro with cyclin T1 and Tat. Granulin was a substrate for CDK9 but not for the other transcription-related kinases CDK7 and CDK8. Thus, granulin is a cellular protein that interacts with cyclin T1 to inhibit transcription.
Synonyms: Heterotrimeric complex (CCNT1, CDK9, GRN)
Functions: growth factor activity; negative regulation of DNA-templated transcription
Cell line: HeLa cells; 293 cell extract
Purification: two hybrid; coimmunoprecipitation
Reference: PMID 12588988

Subunits (2):
- CCNT1 (cyclin T1): Cyclin-T1
- GRN (granulin precursor): Progranulin
